Quorum Sensing in ESKAPE Bugs: A Target for Combating Antimicrobial Resistance and Bacterial Virulence
Quorum Sensing in ESKAPE Bugs: A Target for Combating Antimicrobial Resistance and Bacterial Virulence. Sirijan Santajit, et al. Biology (Basel). 2022 Oct;11(10):1466. PMC9598666, F3

Hierarchical quorum sensing network in Staphylococcus aureus. Autoinducing peptide (AIP) synthesis and mechanism of action in S. aureus. A two-component signal transduction pathway underlies AIP-mediated quorum sensing in S. aureus (AgrC and AgrA). RNAII and RNAIII regions’ P2 and P3 promoters are correspondingly activated by phosphorylated AgrA. AIP is synthesized as a result of RNAII expression, and RNAIII expression controls the synthesis of exoproteins, virulence genes, and δ-hemolysin genes while inhibiting the synthesis of adhesins.
